# ATP8B3-CDC50A P4-ATPase complex
Organism: Homo sapiens
Complex Portal accession: CPX-6304
Also called: ATP8B3-CDC50A flippase complex; Class 1b flippase complex
Assembly: Heterodimer

A membrane pump which actively translocates, or flips, phospholipids across cell membranes from the exoplasmic to the cytoplasmic leaflet of the lipid bilayer. This generates and maintains membrane lipid asymmetry, a property essential for a wide variety of cellular processes such as vesicle budding and intracellular vesicle trafficking. Transport is accomplished by cyclic changes between two main enzyme conformations, during which the ATP8B3 ATPase is phosphorylated by ATP at a conserved aspartate residue (Asp-495) and subsequently dephosphorylated. CDC50 proteins are required for transport of P4‐ATPases from the endoplasmic reticulum to their final destinations and may also affect the catalytic cycle of the complex. Mainly found in testes.

Properties: ATP-dependent phosphorylation induces a large rotational movement of the actuator domain of the ATPase around the phosphorylation site in the phosphorylation domain. This is accompanied by lateral shifts of the first and second transmembrane helices, thereby allowing phospholipid binding. The phospholipid head group passes through the hydrophilic cleft, while the acyl chain is exposed toward the lipid environment.

Gene Ontology: membrane (GO:0016020); ATP binding (GO:0005524); ATPase activity (GO:0016887); phospholipid-translocating ATPase complex (GO:1990531); glycerophospholipid flippase activity (GO:0140333); flippase activity (GO:0140327)

Components:
- ATP8B3 (Phospholipid-transporting ATPase IK, UniProt O60423), 1 copy
- CDC50A (Cell cycle control protein 50A, UniProt Q9NV96), 1 copy

EC: 7.6.2.1
Rhea reactions: RHEA:38567
Evidence: biological system reconstruction evidence based on paralogy evidence used in manual assertion (ECO:0005546)
References: PMID 27458383, PMID 20961850, PMID 30509129, PMID 26567335, PMID 25315773